Organism: Homo sapiens

Regulation collected from pathway and interaction resources:
- NUTF2 (Nuclear transport factor 2) activates [this gene product] [HINT, HPRD, HuRI, IntAct, SIGNOR; PMID 15522285, 16730000, 7744965, 8707840, 8757804, 25416956, 31515488, 32296183]
- MAPK12 (Mitogen-activated protein kinase 12) inhibits [this gene product] [PhosphoSite, SIGNOR; PMID 30401435]
- Signalling regulators without a cited paper, each activates [this gene product]: CSNK2A1, MAPK14 [PhosphoNetworks, Wang]
- Small molecules without a cited paper, each acts on [this gene product]: 10184653, 123631, 176870 [CancerDrugsDB]
- Phosphorylation at Thr269 by MAPK12 [PhosphoSite, SIGNOR; PMID 30401435]
- Phosphorylation at Ser272 by MAPK12 [PhosphoSite, SIGNOR; PMID 30401435]
- Binding partners, no direction known: AGR3 [HuRI, IntAct; PMID 25416956, 32296183]; ATXN7 [InnateDB, Lit-BM-17; PMID 21078624]; BFSP1 [HuRI, InnateDB; PMID 25416956]; BLOC1S6 [HuRI, IntAct; PMID 25416956, 32296183]; C1orf216 [HuRI, IntAct; PMID 25416956, 32296183]; CCHCR1 [HINT, HuRI, IntAct; PMID 33961781, 25416956, 29892012, 32296183]; CENPU [HINT, IntAct; PMID 33961781, 25416956]; CRCT1 [HuRI, IntAct; PMID 25416956, 32296183]; DTNB [HPRD, HuRI, IntAct, SPIKE; PMID 16189514, 25416956, 31515488]; FABP3 [HuRI, IntAct; PMID 21516116, 25416956, 32296183]; GORASP2 [HPRD, SPIKE; PMID 16189514, 16713569]; HGS [HINT, HuRI; PMID 26871637]; HSF2 [HINT, HPRD, IntAct, Lit-BM-17; PMID 9367915, 25416956, 31515488]; IK [HPRD, SPIKE; PMID 16169070]; ISCU [HuRI, IntAct; PMID 25416956, 32296183]; KPNB1 [HINT, HPRD; PMID 11266456, 9102465]; KRT1 [HINT, HuRI, IntAct; PMID 25910212, 32296183]; KRT20 [HuRI, IntAct; PMID 25416956, 32296183]; KRT75 [HuRI, IntAct; PMID 32296183]; NUP153 [HPRD, Wang; PMID 11266456]; NUP214 [HINT, Wang; PMID 16730000, 33961781, 35271311, 35679397]; NUP54 [BioGRID, HINT, HPRD, HuRI, IntAct, Lit-BM-17, SPIKE; PMID 8045926, 27081072, 27194810, 33961781, 34646014, 35679397, 16189514, 21516116, 25416956, 31515488, 32296183]; NUP58 [HINT, HPRD, IntAct, SPIKE; PMID 26496610, 27081072, 33961781, 34646014, 35679397, 11266456, 21516116, 25416956, 31515488, 16189514]; [this gene product] [HINT, HPRD; PMID 11266456, 16730000, 35679397]; NUP88 [HINT, HuRI, IntAct; PMID 33961781, 35679397, 32296183]; NXF1 [HINT, HPRD, HuRI, IntAct, SPIKE; PMID 10668806, 11073998, 16314397, 18596238, 23477864, 31375530, 25416956, 32296183]; OIP5 [HuRI, IntAct; PMID 25416956, 32296183]; PBX2 [HPRD, SPIKE; PMID 14667819, 16189514]; PHF21A [HINT, HuRI, IntAct; PMID 33961781, 25416956, 31515488, 32296183]; PIN1 [HuRI, IntAct; PMID 25416956, 32296183]
- Binding partners, no direction known: PTMA [HPRD, SPIKE; PMID 11310559, 16189514]; RANBP2 [HINT, HPRD, Wang; PMID 11266456, 16730000]; SSC5D [HuRI, IntAct; PMID 25416956, 32296183]; SUOX [HINT, HuRI, IntAct; PMID 25910212, 32296183]; THAP1 [HINT, HPRD, HuRI, IntAct, SPIKE; PMID 25910212, 16189514, 21516116, 25416956, 32296183, 16713569]; TRAF3 [HINT, HPRD, Lit-BM-17; PMID 10781837, 33961781]; TXLNA [HuRI, IntAct; PMID 25416956, 32296183]; WASHC3 [HINT, HuRI, IntAct; PMID 33961781, 16189514, 21516116, 25416956, 32296183]; XPO6 [HPRD, IntAct, SPIKE; PMID 16189514, 21516116, 29892012]

Intercellular roles and location: intracellular

Target: NUP62
Identifier: P37198
Protein name: Nuclear pore glycoprotein p62